Pathway figure: Catalase prevents the formation of hydroxyl radicals in both apoptosis-inducing signaling pathways
Paper: On the Anti-Cancer Effect of Cold Atmospheric Plasma and the Possible Role of Catalase-Dependent Apoptotic Pathways. Charlotta Bengtson, et al. Cells. 2020 Oct;9(10):2330. PMC7589812, F2

Caption: Catalase prevents the formation of hydroxyl radicals in both apoptosis-inducing signaling pathways. In the hypochlorous acid pathway, this occurs through decomposition of hydrogen peroxide into water and oxygen, and in the nitric oxide/peroxynitrite pathway, it proceeds through decomposition of peroxynitrite into nitrite and oxygen.
